MNXR122573: RXN-9.c

Reaction: carbamoyl phosphate + L-canaline = O-Ureidohomoserine + phosphate
Mass and charge balanced.
Compounds:
- carbamoyl phosphate (MNXM138; chebi:58228), CH2NO5P, charge -2, SMILES [H]N([H])C(=O)OP(=O)([O-])[O-]
- L-canaline (MNXM6307; chebi:145769), C4H10N2O3, charge 0, SMILES NOCC[C@H]([NH3+])C(=O)[O-]
- O-Ureidohomoserine (MNXM727540; chebi:167981), C5H11N3O4, charge 0, SMILES NC(=O)NOCC[C@H](N)C(=O)O
- phosphate (MNXM9; chebi:43474), HO4P, charge -2, SMILES [H]OP(=O)([O-])[O-]
EC numbers: 2.1.3; 2.1.3.3 (ornithine carbamoyltransferase)

The same reaction in each source database:
- MetaCyc RXN-9: L-canaline + carbamoyl phosphate => O-ureido-L-homoserine + phosphate
- ModelSEED rxn25283 (RXN-9.c): Carbamoylphosphate + Canaline = Phosphate + O-ureidohomoserine
- ModelSEED rxn25284 (RXN-9.d): Carbamoylphosphate + Canaline = Phosphate + O-ureidohomoserine
